ethylamine
Mus musculus, Comparative Toxicogenomics Database, MeSH C041564

Interactions in context:
- [1-Methyl-3-isobutylxanthine co-treated with butylbenzyl phthalate co-treated with INS protein] results in increased abundance of ethylamine analog (PMID 26820058)
